SALL4 (spalt like transcription factor 4)
Homo sapiens, OmniPath curated transcription factor targets

Targets, with the resources that list them (9):
- PTEN (phosphatase and tensin homolog): CollecTRI, DoRothEA, ExTRI, NTNU.Curated, Pavlidis2021, SIGNOR, TRRUST; PMID 19440552, 22934838, 23287862
- CECR2 (CECR2 histone acetyl-lysine reader): CollecTRI, SIGNOR; PMID 33144328
- POU5F1 (POU class 5 homeobox 1): CollecTRI, DoRothEA, ExTRI, HOCOMOCO, NTNU.Curated, Pavlidis2021, TRRUST; PMID 16980957, 19060217, 20505821
- ZEB1 (zinc finger E-box binding homeobox 1): CollecTRI, DoRothEA, HOCOMOCO, SIGNOR, TRRUST; PMID 23954296
- HOXA9 (homeobox A9): CollecTRI, DoRothEA, ExTRI, NTNU.Curated, Pavlidis2021, SIGNOR, TRRUST; PMID 22934838, 24051379
- CDH1 (cadherin 1): CollecTRI, DoRothEA, SIGNOR, TRRUST; PMID 23954296
- NANOG (Nanog homeobox): CollecTRI, SIGNOR; PMID 16840789
- ABCA3 (ATP binding cassette subfamily A member 3): CollecTRI, DoRothEA, DoRothEA-A, ExTRI, HTRI, HTRIdb, NTNU.Curated, SIGNOR, TRRUST; PMID 21526180, 23432194
- SALL4 (spalt like transcription factor 4): CollecTRI, DoRothEA, NTNU.Curated, TRRUST; PMID 20505821, 22128185
